Muscarinic receptor M3 activation promotes fibrocytes contraction
Muscarinic receptor M3 activation promotes fibrocytes contraction. Pauline Henrot, et al. Front Pharmacol. 2022;13:939780. PMC9485632, F5

Proposed signalling pathway for COPD fibrocytes stimulated with cholinergic/muscarinic agonists. Muscarinic M3 receptor activation leads to intracellular Ca2+ increase via emptying of endoplasmic reticulum (ER) stores as well as secondary extracellular Ca2+ uptake (store-operator calcium entry). Cytosolic Ca2+ rise leads to acto-myosin dimerization via myosin light chain kinase (MLCK) activation, thus leading to cell contraction. These processes are inhibited at the receptor level by tiotropium bromide (M2/M3 antagonist) use, at the endoplasmic reticulum level by thapsigargin use and at the contraction level by blebbistatin use. Created with BioRender.com.

Automatic matches of the figure's words to Homo sapiens gene names (unchecked): SGMS1, MOB2, MOB3A, MOB3B, MOB3C, MOB4, MOB1A, MOB1B, ACTA1, ACTA2, ACTB, ACTC1, ACTG1, ACTG2, MYH14, MYO6, MYO10, MYO16, MYO19, MYH1, MYH10, MYH11, MYH13, MYH15, MYH16, MYH2, MYH3, MYH4, MYH6, MYH7, MYH7B, MYH8, MYH9, MYO1A, MYO1B, MYO1C, MYO1D, MYO1E, MYO1F, MYO1G, MYO1H, MYO3A, MYO3B, MYO5A, MYO5B, MYO5C, MYO7A, MYO7B, MYO9A, MYO9B, MYO15A, MYO15B, MYO18A, MYO18B, MYL1, MYL3, MYL4, MYL6, MYL6B, MYL10, MYL12A, MYL12B, MYL2, MYL5, MYL7, MYL9, MYL11, ATP2A1, ATP2A2, ATP2A3, HSPG2, PLCE1, PLCZ1, PLCB1, PLCB2, PLCB3, PLCB4, PLCD1, PLCD3, PLCD4, PLCG1, PLCG2, MYLK, MYLK2, MYLK3, PRRT2, PRKCA, PRKCB, PRKCD, PRKCE, PRKCG, PRKCH, PRKCI, PRKCQ, PRKCZ, PRKD3
